GGR, geranylgeranyl reductase (Arabidopsis thaliana)

Lipid-related gene in the LIPID MAPS Proteome Database (LMP010459). Gene ID 830002. UniProt Q39108.

Synonyms: geranylgeranyl reductase; GGR
Alternate names: geranylgeranyl reductase
Cofactor: Name=Mg(2+); Xref=ChEBI:CHEBI:18420; Evidence={ECO:0000250}; Note=Binds 3 Mg(2+) ions per subunit. {ECO:0000250};
Function: Heterodimeric geranyl(geranyl)-diphosphate (GPP) synthase small subunit. The small subunit alone is inactive in vitro while the large subunit GGPPS1 catalyzes mainly the production of geranygeranyl-diphosphate in vitro. Upon association of the two subunits, the product profile changes and the production of gerany-diphosphate is strongly increased. {ECO:0000269 PubMed:19482937}.
Similarity: Belongs to the FPP/GGPP synthase family. {ECO:0000305}.
Subcellular Location: Plastid, chloroplast {ECO:0000305}.
Subunit: Part of a heterodimeric geranyl(geranyl)diphosphate synthase. Interacts with GGPPS1 or GGPPS2, but not with GGPPS9. {ECO:0000269 PubMed:19482937}.
Tissue Specificity: Expressed ubiquitously. {ECO:0000269 PubMed:10759500}.
KEGG pathways: Biosynthesis of secondary metabolites; Metabolic pathways; Terpenoid backbone biosynthesis
GO function: metal ion binding (IEA)
GO process: isoprenoid biosynthetic process (IEA)
GO component: chloroplast (IDA)
Domains: Isoprenoid synthase domain; Polyprenyl synthetase; Polyprenyl synthetase-related